Enzyme: threonine ammonia-lyase
EC 4.3.1.19
Class: Lyases > Carbon-nitrogen lyases > Ammonia-lyases
Systematic name: L-threonine ammonia-lyase (2-oxobutanoate-forming)
Also called: threonine deaminase; L-serine dehydratase; serine deaminase; L-threonine dehydratase; threonine dehydrase; L-threonine deaminase; threonine dehydratase; L-threonine hydro-lyase (deaminating); L-threonine ammonia-lyase

[Reaction]
  L-threonine = 2-oxobutanoate + NH3 (overall reaction)
  (1a) L-threonine = 2-aminobut-2-enoate + H2O
  (1b) 2-aminobut-2-enoate = 2-iminobutanoate (spontaneous)
  (1c) 2-iminobutanoate + H2O = 2-oxobutanoate + NH3 (spontaneous)

[Reactions in KEGG]
  2-Iminobutanoate + H2O <=> 2-Oxobutanoate + Ammonia (R11098)
  alpha-Amino acid <=> 2-Oxo acid + Ammonia (R06131)
  L-Serine <=> Pyruvate + Ammonia (R00220)
  L-Threonine <=> 2-Oxobutanoate + Ammonia (R00996)
  2-Aminobut-2-enoate <=> 2-Iminobutanoate (R11101)

[Substrates]
  L-threonine; 2-aminobut-2-enoate; 2-iminobutanoate; H2O

[Products]
  2-oxobutanoate; NH3; 2-aminobut-2-enoate; H2O; 2-iminobutanoate

[Pathways]
  Glycine, serine and threonine metabolism (map00260)
  Valine, leucine and isoleucine biosynthesis (map00290)
  Metabolic pathways (map01100)
  Biosynthesis of secondary metabolites (map01110)

[Comment]
  Most enzymes that catalyse this reaction are pyridoxal-phosphate-dependent, although some enzymes contain an iron-sulfur cluster instead. The reaction catalysed by both types of enzymes involves the initial elimination of water to form an enamine intermediate (hence the enzyme's original classification as EC 4.2.1.16, threonine dehydratase), followed by tautomerization to an imine form and hydrolysis of the C-N bond [3,5]. The latter reaction, which can occur spontaneously, is also be catalysed by EC 3.5.99.10, 2-iminobutanoate/2-iminopropanoate deaminase [5]. The enzymes from a number of sources also act on L-serine, cf. EC 4.3.1.17, L-serine ammonia-lyase.

[Orthologs]
  threonine dehydratase (ilvA, tdcB, K01754): budding yeast ILV1; Arabidopsis OMR1; E. coli tdcB, ilvA
  L-serine/L-threonine ammonia-lyase (SDS, SDH, K17989): human SDS, SDSL; budding yeast CHA1

[History]
  EC 4.3.1.19 created 1961 as EC 4.2.1.16, transferred 2001 to EC 4.3.1.19, modified 2014

[References]
  Cohn MS and Phillips AT. Purification and characterization of a B6-independent threonine dehydratase from Pseudomonas putida. Biochemistry 13:1208-14 (1974) PMID:4814721
  NISHIMURA JS and GREENBERG DM. Purification and properties of L-threonine dehydrase of sheep liver. J Biol Chem 236:2684-91 (1961) PMID:14479973
  Phillips AT and Wood WA. The mechanism of action of 5'-adenylic acid-activated threonine dehydrase. J Biol Chem 240:4703-9 (1965) PMID:5321308
  Shizuta Y et al. Studies on the interaction between regulatory enzymes and effectors. 3. Crystallization and characterization of adenosine 5'-monophosphate-dependent threonine deaminase from Escherichia coli. J Biol Chem 244:1883-9 (1969) PMID:4889010
  Lambrecht JA et al. Conserved YjgF protein family deaminates reactive enamine/imine intermediates of pyridoxal 5'-phosphate (PLP)-dependent enzyme reactions. J Biol Chem 287:3454-61 (2012) PMID:22094463
